A glycan

## Properties
Mass: 1607.5 (Asn)
Composition: (Gal)1 (GlcNAc)4 (LFuc)1 (Man)3 (Asn)1

The glycan described above: (Gal)1 (GlcNAc)4 (LFuc)1 (Man)3 (Asn)1
KEGG glycan G12012

## Cross-references
CCSD
GlyTouCan: G27919IH
JCGGDB: JCGG-STR020757
